Pathway figure: Targeting the Hippo Pathway in Cutaneous Melanoma
Paper: Targeting the Hippo Pathway in Cutaneous Melanoma. Urszula Kazimierczak, et al. Cells. 2024 Jun;13(12). PMC11201827, F1
Candidate Homo sapiens genes, from OCR of the figure and alias matching: KRAS, HRAS, NRAS, PIK3CA, PIK3CB, PIK3CD, PIK3CG, PIK3R3, PIK3R4, PIK3R5, PIK3R6, PIK3R1, PIK3R2, SAV1, MAP3K10, MPST, TAM, MSTO1, AKT1, AKT2, AKT3, MAPK1, MAPK3, MAPK11, MAPK12, MAPK13, MAPK14, MAPK8, MAPK9, MAPK10, CXCL10, MOB4, MOB1A, SGMS1, MOB1B, YAP1, LATS1, LATS2, AJUBA, SMAD1, SMAD4, SMAD5, SMAD6, SMAD7, SMAD9, SMAD2, SMAD3, YWHAQ

Caption: Hippo signaling pathway; inactive Hippo leads to YAP oncogene transport to the nucleus and activation of pro-survival genes; active Hippo leads to YAP phosphorylation and its degradation in the cytoplasm
